nonribosomal peptide synthetase protein BlmIV
KEGG ortholog K16112
Symbol: blmIV

[Pathways]
  Nonribosomal peptide structures (map01054)

[Functional classification]
  KEGG Orthology (KO) > Brite Hierarchies > Protein families: metabolism > Polyketide biosynthesis proteins
  Polyketide biosynthesis proteins > Polyketide synthase (PKS) > PKS-NRPS hybrid > Bacterial type (modular) > Bleomycin synthetase

[References]
  Du L et al. The biosynthetic gene cluster for the antitumor drug bleomycin from Streptomyces verticillus ATCC15003 supporting functional interactions between nonribosomal peptide synthetases and a polyketide synthase. Chem Biol 7:623-42 (2000) doi:10.1016/S1074-5521(00)00011-9
